NOTCH1 (notch 1)
Signalling relations curated in SPIKE. Organism: Homo sapiens.

- Member of: notch1-rbpsuh (complex); NOTCH (family)
- Upstream: MIR34A inhibits (-) NOTCH1. Luciferase activity assay [Lewis 2003, PMID 14697198] [Pang 2010, PMID 20351093] [Li 2009, PMID 19773441]
- Upstream: NUMB inhibits (-) NOTCH1 [Hawkins 2004, PMID 15358736]
- Upstream: WNT1 activates (+) NOTCH1 [Jayasena 2008, PMID 18495817]
- Upstream: NOTCH1 activates (+) NOTCH1 [Jayasena 2008, PMID 18495817]
- Upstream: JAG1 activates (+) NOTCH1 by transcription regulation [Jayasena 2008, PMID 18495817]
- Upstream: RBPJ-SMRT inhibits (-) the regulation of HES1 by NOTCH1 by transcription regulation, acting on NOTCH1 [van der Vos 2008, PMID 18391971]
- Upstream: MAML1-RBPJ activates (+) the regulation of HES1 by NOTCH1 by transcription regulation, acting on NOTCH1 [van der Vos 2008, PMID 18391971]
- Upstream: FURIN inhibits (-) NOTCH1 by proteolytic processing [Logeat 1998, PMID 9653148]
- Upstream: FBXW7 inhibits (-) NOTCH1 by ubiquitination [Oberg 2001, PMID 11461910] [Galli 2010, PMID 20571051]
- Upstream: SCF inhibits (-) NOTCH1 by ubiquitination [Thompson 2007, PMID 17646408]
- Downstream: NOTCH1 inhibits (-) JAG2 by physical interaction [Hawkins 2004, PMID 15358736]
- Downstream: NOTCH1 inhibits (-) DLL1 by physical interaction [Hawkins 2004, PMID 15358736]
- Downstream: NOTCH1 activates (+) PAX8 [Jayasena 2008, PMID 18495817]
- Downstream: NOTCH1 inhibits (-) FOXI2 [Jayasena 2008, PMID 18495817]
- Downstream: NOTCH1 activates (+) WNT1 [Jayasena 2008, PMID 18495817]
- Downstream: NOTCH1 inhibits (-) ATOH1 by transcription regulation [Yamamoto 2006, PMID 16283144]
- Downstream: NOTCH1 activates (+) HES5 by transcription regulation [Daudet 2007, PMID 17537801] [Yamamoto 2006, PMID 16283144]
- Downstream: NOTCH1 activates (+) SOX2 by transcription regulation [Daudet 2007, PMID 17537801]
- Downstream: NOTCH1 activates (+) BMP4 by transcription regulation [Daudet 2007, PMID 17537801]
- Downstream: NOTCH1 activates (+) NOTCH1 [Jayasena 2008, PMID 18495817]
- Downstream: NOTCH1 activates (+) JAG1 by transcription regulation [Jayasena 2008, PMID 18495817]
- Downstream: NOTCH1 activates (+) HES1 [Jayasena 2008, PMID 18495817]
- Interacts with: RBPJ (IP) [PMID 8749394, 10713164, 16713569]; JAG1 [PMID 11006133, 16713569, 17537801]; JAG2 (IP) [PMID 11006133, 16713569]; GSK3B (IP) [PMID 16713569]; EP300 [PMID 11604511]; MFNG (IP) [PMID 16713569]; NUMBL [PMID 9169836]; GFI1B (IP) [PMID 16713569]; ITCH (IP) [PMID 10940313, 16713569]; SMAD3 (IP) [PMID 14638857, 16713569]; LEF1 (IP) [PMID 11604490, 16713569]; MAML2 [PMID 12370315]; NFKB1 (IP) [PMID 11418662, 16319921, 16713569]; DTX1 [PMID 11564735]; LCK (IP) [PMID 16713569]; PSEN2 [PMID 11518718]; PSEN1 (IP) [PMID 10077672, 16713569]; REL (IP) [PMID 16319921]; RELA (IP) [PMID 16713569]; SNW1 (Y2H) [PMID 10713164, 17145710]; NUMB (IP) [PMID 8755477, 16713569]; KAT2B (IP) [PMID 10747963, 16713569]; FBXW7 (IP) [PMID 11425854, 16713569]; CCN3 (IP) [PMID 12050162, 16713569]; YY1 (IP) [PMID 12913000, 16713569]
- Interacts with: XIAP (IP) [PMID 17318174]; CNTN1 (IP) [PMID 14567914, 16713569]; XRCC6 (IP) [PMID 16169070, 16713569]; MAML3 [PMID 12370315]; KAT2A [PMID 10747963]; MAML1 (IP) [PMID 11101851, 16713569]; PIK3CG (IP) [PMID 16713569]; LFNG (IP) [PMID 16713569]; DLL1 [PMID 11006133, 17537801]; WDR12 [PMID 11827460]; DLL4 (IP) [PMID 16713569]